Organism: Homo sapiens
Source: MitoCarta3.0 (Rath et al. 2021, PMID:33174596)

Members (28):
- ATP23 (ATP23 metallopeptidase and ATP synthase assembly factor homolog): (intermembrane space)
- CLPX (caseinolytic mitochondrial matrix peptidase chaperone subunit X): (matrix)
- IMMP2L (inner mitochondrial membrane peptidase subunit 2): (inner membrane)
- PARL (presenilin associated rhomboid like): (inner membrane)
- PITRM1 (pitrilysin metallopeptidase 1): (matrix)
- CASP3 (caspase 3): (intermembrane space)
- METAP1D (methionyl aminopeptidase type 1D, mitochondrial): (matrix)
- CLPP (caseinolytic mitochondrial matrix peptidase proteolytic subunit): (matrix)
- YME1L1 (YME1 like 1 ATPase): (inner membrane)
- USP30 (ubiquitin specific peptidase 30): (outer membrane)
- PMPCB (peptidase, mitochondrial processing subunit beta): (matrix)
- HTRA2 (HtrA serine peptidase 2): (inner membrane)
- AFG3L2 (AFG3 like matrix AAA peptidase subunit 2): (inner membrane)
- LACTB (lactamase beta): (intermembrane space)
- NLN (neurolysin): (matrix)
- IMMP1L (inner mitochondrial membrane peptidase subunit 1): (inner membrane)
- IDE (insulin degrading enzyme): (matrix)
- CLPB (ClpB family mitochondrial disaggregase): (intermembrane space)
- LONP1 (lon peptidase 1, mitochondrial): (matrix)
- CASP9 (caspase 9): (intermembrane space)
- AFG1L (AFG1 like ATPase): (inner membrane)
- MIPEP (mitochondrial intermediate peptidase): (matrix)
- ATAD1 (ATPase family AAA domain containing 1): (outer membrane)
- SPG7 (SPG7 matrix AAA peptidase subunit, paraplegin): (inner membrane)
- PMPCA (peptidase, mitochondrial processing subunit alpha): (matrix)
- OMA1 (OMA1 zinc metallopeptidase): (inner membrane)
- XPNPEP3 (X-prolyl aminopeptidase 3): (matrix)
- LAP3 (leucine aminopeptidase 3): (matrix)

Mitochondrial pathway: Proteases
Parent terms: is a Protein homeostasis
